Reaction: (dimannosyl),(phosphoethanolaminyl)-mannosyl-glucosylaminyl-acylphosphatidylinositol (H6) (MNXM163058) + Dolichyl phosphate D mannose (MNXM733603) = (trimannosyl),(phosphoethanolaminyl)-mannosyl-glucosaminyl-acylphosphatidylinositol (M4C) (MNXM164011) + Dolichol phosphate (MNXM51499)
Not balanced or not checked.
Compounds:
- (dimannosyl),(phosphoethanolaminyl)-mannosyl-glucosylaminyl-acylphosphatidylinositol (H6) (MNXM163058; biggM:m2emgacpail_cho)
- Dolichyl phosphate D mannose (MNXM733603; biggM:dolmanp)
- (trimannosyl),(phosphoethanolaminyl)-mannosyl-glucosaminyl-acylphosphatidylinositol (M4C) (MNXM164011; biggM:m3emgacpail_cho)
- Dolichol phosphate (MNXM51499; hmdb:HMDB0006353), C15H29O4P, charge 0, SMILES CC(C)=CCC/C(C)=C/CCC(C)CCOP(=O)(O)O

The same reaction in each source database:
- BiGG: Dolichol phosphate C15H27O4P + H+ + (trimannosyl),(phosphoethanolaminyl)-mannosyl-glucosaminyl-acylphosphatidylinositol (M4C) = Dolichyl phosphate D mannose C21H38O9P + (dimannosyl),(phosphoethanolaminyl)-mannosyl-glucosylaminyl-acylphosphatidylinositol (H6)

Names: H6 mannosyltransferase, endoplasmic reticulum

Source identifiers: BiGG H6MTer
MetaNetX MNXR100520
